Pathway: spermidine biosynthesis
Organism: Escherichia coli O6:H1 (strain CFT073 / ATCC 700928 / UPEC)

Class: Amine and polyamine biosynthesis

Sub-pathway: spermidine from putrescine
Step 1 of 1: Polyamine aminopropyltransferase, gene speE (c0150), UniProt P66833, EC 2.5.1.16
  S-adenosyl 3-(methylsulfanyl)propylamine + putrescine = S-methyl-5'-thioadenosine + spermidine + H(+) [RHEA:12721]
  Location: Cytoplasm
  Function: Catalyzes the irreversible transfer of a propylamine group from the amino donor S-adenosylmethioninamine (decarboxy-AdoMet) to putrescine (1,4-diaminobutane) to yield spermidine.
  Evidence for the pathway: by sequence model
